iRM23NL: Genome-scale metabolic model of Rothia mucilaginosa DSM20746 (BioModels MODEL2310240001): Valine, leucine and isoleucine biosynthesis
Organism: Rothia mucilaginosa ATCC 25296
12 reactions and 9 genes.

1. Acetolactate synthase (ACLS), EC 2.2.1.6
   H+ + 2 Pyruvate -> (S)-2-Acetolactate + CO2  (cytosol)
   Genes: ilvN [ROTMU0001_RS05850]

2. Dihydroxy-acid dehydratase (2,3-dihydroxy-3-methylbutanoate) (DHAD1), EC 4.2.1.9
   (R)-2,3-Dihydroxy-3-methylbutanoate -> 3-Methyl-2-oxobutanoate + H2O  (cytosol)
   Genes: ilvD [ROTMU0001_RS08520]

3. 2-isopropylmalate synthase (IPPS), EC 2.3.3.13
   3-Methyl-2-oxobutanoate + Acetyl-CoA + H2O -> 3-Carboxy-3-hydroxy-4-methylpentanoate + CoA + H+  (cytosol)
   Genes: leuA [ROTMU0001_RS06005]

4. 2-isopropylmalate hydratase (IPPMIb), EC 4.2.1.33
   2-Isopropylmaleate + H2O <-> 3-Carboxy-3-hydroxy-4-methylpentanoate  (cytosol)
   Genes: leuC [ROTMU0001_RS00230] and leuD [ROTMU0001_RS00235]

5. Valine transaminase (VALTA), EC 2.6.1.42, 2.6.1.6
   2-Oxoglutarate + L-Valine <-> 3-Methyl-2-oxobutanoate + L-Glutamate  (cytosol)
   Genes: ROTMU0001_RS00040

6. Leucine transaminase (LEUTA), EC 2.6.1.42, 2.6.1.6, 2.6.1.67
   2-Oxoglutarate + L-Leucine <-> 4-Methyl-2-oxopentanoate + L-Glutamate  (cytosol)
   Genes: ROTMU0001_RS00040

7. L leucine dehydrogenase (LLEUDr), EC 1.4.1.9
   H2O + L-Leucine + NAD+ <-> 4-Methyl-2-oxopentanoate + H+ + NADH + Ammonium  (cytosol)

8. Dihydroxy-acid dehydratase (2,3-dihydroxy-3-methylpentanoate) (DHAD2), EC 4.2.1.9
   (R)-2,3-Dihydroxy-3-methylpentanoate -> (S)-3-Methyl-2-oxopentanoate + H2O  (cytosol)
   Genes: ilvD [ROTMU0001_RS08520]

9. L-threonine deaminase (THRD_L), EC 4.3.1.19, 1.1.1.103
   L-Threonine -> 2-Oxobutanoate + Ammonium  (cytosol)
   Genes: ilvA [ROTMU0001_RS07135]

10. 2-aceto-2-hydroxybutanoate synthase (ACHBS), EC 2.2.1.6
   2-Oxobutanoate + H+ + Pyruvate -> (S)-2-Aceto-2-hydroxybutanoate + CO2  (cytosol)
   Genes: ilvN [ROTMU0001_RS05850] and ROTMU0001_RS05845

11. 3-isopropylmalate dehydrogenase (IPMD), EC 1.1.1.85
   3-Carboxy-2-hydroxy-4-methylpentanoate + NAD+ -> (2S)-2-isopropyl-3-oxosuccinate + H+ + NADH  (cytosol)
   Genes: ROTMU0001_RS00035

12. 3-isopropylmalate dehydratase (IPPMIa), EC 4.2.1.33
   3-Carboxy-2-hydroxy-4-methylpentanoate <-> 2-Isopropylmaleate + H2O  (cytosol)
   Genes: leuC [ROTMU0001_RS00230] and leuD [ROTMU0001_RS00235]